A KEGG ortholog group

[Functional classification]
* KEGG Orthology (KO) > Brite Hierarchies > Protein families: genetic information processing > Chaperones and folding catalysts
* KEGG Orthology (KO) > Brite Hierarchies > Protein families: genetic information processing > Chromosome and associated proteins
* Chaperones and folding catalysts > Other chaperones and cochaperones > Others
* Chromosome and associated proteins > Eukaryotic type > Centrosome formation proteins > Centrosome duplication proteins > Other centrosome duplication proteins

This ortholog is cysteine and histidine-rich domain-containing protein.
KEGG ortholog K16729
Symbol: CHORDC1, CHP1

[Genes in model organisms]
* Homo sapiens (human): CHORDC1
* Mus musculus (house mouse): Chordc1
* Drosophila melanogaster (fruit fly): mora
* Caenorhabditis elegans (nematode): chp-1
* Rattus norvegicus (rat): Chordc1
* Danio rerio (zebrafish): chordc1b, chordc1a

[References]
* Ferretti R et al. Morgana/chp-1, a ROCK inhibitor involved in centrosome duplication and tumorigenesis. Dev Cell 18:486-95 (2010) doi:10.1016/j.devcel.2009.12.020
